Organism: Drosophila melanogaster

Components:
Sbat (N-alpha-acetyltransferase 38, NatC auxiliary subunit, UniProt Q8IPZ7)
Naa30A (N-alpha-acetyltransferase 30A, UniProt Q95RC0)
Naa35 (N-alpha-acetyltransferase 35, NatC auxiliary subunit homolog, UniProt Q9W1A2)

EC: 2.3.1.256
Rhea reactions: RHEA:50520, RHEA:50524, RHEA:50528, RHEA:50560, RHEA:50532
Evidence: biological system reconstruction evidence based on inference from background scientific knowledge used in manual assertion (ECO:0005547)
References: PMID 26861501

Complex: NatC N-alpha-acetyltransferase complex
Complex Portal accession: CPX-7943

N(alpha)-acetyltransferases responsible for the covalent attachment of an acetyl group (CH3CO) to the free alpha-amino group (NH3+) at the N-terminal end of a polypeptide, one of the most common co-translational modifications. This changes the electrostatic properties of proteins and therefore protein function, stability and localization. NatC acetylates N-terminal methionine of proteins with hydrophobic/amphipathic N-termini (Met-Leu- Met-Ile-, Met-Phe-, Met-Trp-, Mat-Val-, Met-Met-, Met-His-, and Met-Lys-) to varying degrees

Gene Ontology: peptide alpha-N-acetyltransferase activity (GO:0004596); regulation of N-terminal peptidyl-methionine acetylation (GO:1904663); NatC complex (GO:0031417)